centrosomal protein CEP78
KEGG ortholog K16765
Symbol: CEP78

Diseases
Cone-rod dystrophy and hearing loss (H02135)

Functional classification
KEGG Orthology (KO) > Brite Hierarchies > Protein families: genetic information processing > Chromosome and associated proteins
KEGG Orthology (KO) > Brite Hierarchies > Protein families: signaling and cellular processes > Cilium and associated proteins
Chromosome and associated proteins > Eukaryotic type > Centrosome formation proteins > Other centrosome associated proteins
Cilium and associated proteins > Primary cilia and associated proteins > Other primary cilia associated proteins

Genes in model organisms
Homo sapiens (human): CEP78
Mus musculus (house mouse): Cep78
Drosophila melanogaster (fruit fly): CG7886
Rattus norvegicus (rat): Cep78
Danio rerio (zebrafish): cep78

References
Andersen JS et al. Proteomic characterization of the human centrosome by protein correlation profiling. Nature 426:570-4 (2003) doi:10.1038/nature02166
